Reaction: 2,5-Dimethyl-3,6-diaziridinyl-1,4-benzoquinone (MNXM165641) + 2 NADPH (MNXM738702) = 2,5-Dimethyl-3,6-diaziridinyl-hydroquinone (MNXM165642) + 2 NADP(+) (MNXM5)
Not balanced or not checked.
Compounds:
- 2,5-Dimethyl-3,6-diaziridinyl-1,4-benzoquinone (MNXM165641; sabiorkM:25680), C12H14N2O2, charge 0, SMILES CC1=C(N2CC2)C(=O)C(C)=C(N2CC2)C1=O
- NADPH (MNXM738702; chebi:57783), C21H26N7O17P3, charge -4, SMILES NC(=O)C1=CN([C@@H]2O[C@H](COP(=O)([O-])OP(=O)([O-])OC[C@H]3O[C@@H](N4C=NC5=C4N=CN=C5N)[C@H](OP(=O)([O-])[O-])[C@@H]3O)[C@@H](O)[C@H]2O)C=CC1
- 2,5-Dimethyl-3,6-diaziridinyl-hydroquinone (MNXM165642; sabiorkM:25625), C12H16N2O2, charge 0, SMILES CC1=C(O)C(N2CC2)=C(C)C(O)=C1N1CC1
- NADP(+) (MNXM5; chebi:58349), C21H25N7O17P3, charge -3, SMILES NC(=O)C1=CC=C[N+]([C@@H]2O[C@H](COP(=O)([O-])OP(=O)([O-])OC[C@H]3O[C@@H](N4C=NC5=C4N=CN=C5N)[C@H](OP(=O)([O-])[O-])[C@@H]3O)[C@@H](O)[C@H]2O)=C1

The same reaction in each source database:
- SABIO-RK: 2 H+ + 2 NADPH + 2,5-Dimethyl-3,6-diaziridinyl-1,4-benzoquinone = 2 NADP+ + 2,5-Dimethyl-3,6-diaziridinyl-hydroquinone

Names: thioredoxin-disulfide reductase (NADPH)
EC numbers: 1.8.1.9 (thioredoxin-disulfide reductase (NADPH))
Source identifiers: SABIO-RK 10630
MetaNetX MNXR129896
